Di-n-octyl phthalate
KEGG compound C14227
Also called: Bis(n-octyl) phthalate; Dioctyl 1,2-benzenedicarboxylate

[Properties]
Formula: C24H38O4
Exact mass: 390.2770
Mol weight: 390.56

[Cross-references]
CAS: 117-84-0
PubChem: 7847037
NIKKAJI: J2.474K
